# Superoxide dismutase [Mn] (sodA, b3908, UniProt P00448); also called MnSOD

Organism: Escherichia coli K-12 MG1655
EC: 1.15.1.1
General function: Involved in superoxide dismutase activity
Specific function: Destroys radicals which are normally produced within the cells and which are toxic to biological systems

## Metabolites
Hydrogen ion; Hydrogen peroxide; Oxygen; superoxide; Superoxide anion

## Gene Ontology
Function: antioxidant activity; binding; cation binding; ion binding; metal ion binding; superoxide dismutase activity
Process: cellular metabolic process; metabolic process; oxidation reduction; oxygen and reactive oxygen species metabolic process; superoxide metabolic process

## References
PMID 9278503, PMID 10686094, PMID 11141052, PMID 11294629, PMID 1339463, PMID 16738553, PMID 9298646, PMID 8346018, PMID 9003797, PMID 363708, PMID 3520487, PMID 1551902, PMID 3131302